Enzyme: MST1R (macrophage stimulating 1 receptor)
Organism: Homo sapiens
Source: iPTMnet

Substrates (phosphorylation sites) (2):
- MST1R (macrophage stimulating 1 receptor): Y1238 (HPRD); Y1239 (HPRD); Y1353 (HPRD); Y1360 (HPRD); Y1238 (neXtProt); Y1239 (neXtProt); Y1353 (neXtProt); Y1360 (neXtProt); Y1238 (UniProt); Y1239 (UniProt); Y1353 (UniProt); Y1360 (UniProt); PMID 10871856, 15632155, 9045873
- MET (MET proto-oncogene, receptor tyrosine kinase): Y1234 (neXtProt); PMID 10871856
